Ctcf: innate immunity interactions
Curated in InnateDB. Organism: Mus musculus.

- Eed physically associates with Ctcf (physical association). coimmunoprecipitation, stem cell, embryo, PMID 24457600